AQP3: pathway-derived functional interactions
Reactome functional interaction network. Organism: Homo sapiens.

AQP3 is acted on by [activation] EXOC3, EXOC4, STX4.
AQP3 is acted on by [expression control] ATF1, CREB1.
AQP3 is functionally linked, without direction, to [shared input] AQP5.